Pathway figure: Molecular mechanisms of drug-targeted MQC systems
Paper: The Disrupted Mitochondrial Quality Control Network: A Unifying Mechanism and Therapeutic Target for Chemotherapy-Induced Multi-Organ Toxicity. Yaling Li, et al. Biology (Basel). 2026 Feb;15(3). PMC12897234, F3
Automatic matches of the figure's words to Homo sapiens gene names (unchecked): SIRT1, BAX, MFF, TFAM, BNIP3, PHB2

Caption: Molecular mechanisms of drug-targeted MQC systems. (a) Diagrammatic representation of the classical pathway: drug-induced activation of the AMPK/SIRT1-PGC-1α signaling axis—via AMPK phosphorylation and SIRT1 deacetylation to synergistically activate PGC-1α—promotes interactions between the nuclear genome (NRF2, PPAR-α) and the mitochondrial genome (TFAM), ultimately enhancing mtDNA replication, biosynthesis, and energy production. (b) Drug-targeted binding to the GTPase structural domain of Drp1 inhibits its phosphorylation and mitochondrial translocation, preventing mitochondrial membrane contraction and rupture by blocking the assembly of the Drp1-Fis1/Mff/MID49/52 complex. (c) Ubiquitin-dependent pathway: bunge seed oil induces loss of ΔΨm↓, promoting accumulation of PINK1 in the mitochondrial outer membrane, phosphorylating ubiquitin, and recruiting Parkin to mediate mitochondrial protein ubiquitination. The ubiquitin chains are recognized by autophagy receptors and bind to LC3-II, forming autophagosomes. Non-ubiquitin-dependent pathway: berberine initiates autophagy by promoting phosphorylation of the FUNDC1 receptor, exposing its LIR domain for direct binding to LC3-II. Both pathways converge into a terminal degradation step: fusion of autophagosomes with lysosomes to eliminate damaged mitochondria. Symbols: →, mechanistic flow; ⇢, drug targeting; ↓, downregulation/inhibition. Solid arrows indicate the directional flow of the core mechanistic pathway; Dashed arrows represent the targeting action of specific drugs
